Category: SPINOCEREBELLAR ATAXIA, AUTOSOMAL RECESSIVE 3
Organism: Homo sapiens
Source: DisGeNet, disease

Members (2):
PEX6, SLC52A2